Curated chemical-gene interactions, Comparative Toxicogenomics Database
Organism: Saimiri

Effects on cell and tissue processes:
- the compound inhibits the reaction [Lithium Chloride results in increased saliva secretion], in Mouth (PMID 32561684)
- the compound inhibits the reaction [Nicotine results in increased saliva secretion], in Mouth (PMID 32561684)

Compound: methanandamide (MeSH C088155)
